D-arginine + O2 + H2O = 5-guanidino-2-oxopentanoate + H2O2 + NH4(+)
Rhea reaction RHEA:78219

Left side:
- D-arginine [D-argininium(1+)]: CHEBI:32689; formula C6H15N4O2, charge 1; SMILES NC(=[NH2+])NCCC[C@@H]([NH3+])C(=O)[O-]
- O2 [dioxygen]: CHEBI:15379; formula O2, charge 0; SMILES O=O
- H2O [water]: CHEBI:15377; formula H2O, charge 0; SMILES O
Right side:
- 5-guanidino-2-oxopentanoate [5-guanidino-2-oxopentanoic acid zwitterion]: CHEBI:58489; formula C6H11N3O3, charge 0; SMILES NC(=[NH2+])NCCCC(=O)C(=O)[O-]
- H2O2 [hydrogen peroxide]: CHEBI:16240; formula H2O2, charge 0; SMILES OO
- NH4(+) [ammonium]: CHEBI:28938; formula H4N, charge 1; SMILES [NH4+]
Reaction SMILES (left to right): NC(=[NH2+])NCCC[C@@H]([NH3+])C(=O)[O-].O=O.[H]O[H]>>NC(=[NH2+])NCCCC(=O)C(=O)[O-].[H]OO[H].[H][N+]([H])([H])[H]
Status: approved, chemically balanced.
Gene Ontology function: GO:0003884 D-amino-acid oxidase activity
Cross-references: KEGG R02923
Specific form of: a D-alpha-amino acid + O2 + H2O = a 2-oxocarboxylate + H2O2 + NH4(+) (RHEA:21816)

Enzymes curated in Swiss-Prot (9 proteins, 9 organisms):
- Caenorhabditis elegans: daao-1, D-amino-acid oxidase (Q95XG9; physiological direction left-to-right; experimental; PMID:17140416, PMID:20564561)
- Dictyostelium discoideum (Social amoeba): ddo-1, D-amino-acid oxidase (Q556W1; physiological direction left-to-right; experimental; PMID:29740415)
- Dugesia ryukyuensis (Freshwater planarian flatworm): daao, D-amino acid oxidase (T2HG31; physiological direction left-to-right; experimental; PMID:24434168)
- Glutamicibacter protophormiae (Brevibacterium protophormiae): dao, D-amino-acid oxidase (Q7X2D3; physiological direction left-to-right; experimental; PMID:17279391, PMID:36889103)
- Rasamsonia emersonii (Thermophilic fungus) (Talaromyces emersonii): DAO1, D-amino-acid oxidase (A0A499UB99; physiological direction left-to-right; experimental; PMID:31420577)
- Rhodotorula toruloides (Yeast) (Rhodosporidium toruloides): DAO1, D-amino-acid oxidase (P80324; physiological direction left-to-right; experimental; PMID:15310841, PMID:17145127)
- Schizosaccharomyces pombe (strain 972 / ATCC 24843) (Fission yeast): dao1, D-amino-acid oxidase (Q9Y7N4; physiological direction left-to-right; experimental; PMID:22986818)
- Unknown prokaryotic organism: dao, D-amino-acid oxidase (A0A0E3JXD9; physiological direction left-to-right; experimental; PMID:25900453)
- Caenorhabditis briggsae: daao-1, D-amino-acid oxidase (A8XJ44; physiological direction left-to-right; by similarity)

Literature: PMID:31420577, PMID:17279391
